# SPRY4-IT1 (SPRY4 intronic transcript 1)

Organism: Homo sapiens
Source: OmniPath curated lncRNA targets

Targets, direction not stated (4):
- DGAT2 (diacylglycerol O-acyltransferase 2): ncRDeathDB; PMID 25344859
- EZH2 (enhancer of zeste 2 polycomb repressive complex 2 subunit): ncRDeathDB; PMID 24967960
- LPIN2 (lipin 2): ncRDeathDB; PMID 25344859
- SPRY4 (sprouty RTK signaling antagonist 4): ncRDeathDB; PMID 21558391
